Reaction: 4 H+ + O2 + 4 Fe2+ <-> 2 H2O + 4 Fe3+ (SABIO-RK)

Aquifex aeolicus: ferroxidase (EC 1.16.3.1).
  Fe2+ + H+ + O2 => Fe3+ + H2O; rate law Michaelis-Menten; recombinant; pH 5, 40 °C; concentration(Fe2+) 5e-06 to 0.0001 M, Vmax 5e-06 ± 1.667e-06 katal g^-1, Km(Fe2+) 8e-06 ± 1e-06 M, kcat/Km(Fe2+) 2.5e+04 M^-1 s^-1, kcat 0.2 ± 0.1 s^-1
  O2 + H+ + Fe2+ => H2O + Fe3+
  H+ + O2 + Fe2+ => H2O + Fe3+
  Fe2+ + O2 + H+ => H2O + Fe3+
  O2 + Fe2+ + H+ => Fe3+ + H2O
  Fe2+ + H+ + O2 => H2O + Fe3+
  H+ + O2 + Fe2+ => Fe3+ + H2O
  Fe2+ + H+ + O2 => Fe3+ + H2O
Aquifex aeolicus: ferroxidase (EC 1.16.3.1), sufI (O67206). Source: A robust metallo-oxidase from the hyperthermophilic bacterium Aquifex aeolicus (PMID 17451433).
  Fe2+ + H+ + O2 => H2O + Fe3+; rate law Michaelis-Menten; recombinant; pH 5, 40 °C; kcat/Km(Fe2+) 5.667e+04 M^-1 s^-1, kcat 0.2833 ± 0.005 s^-1, concentration(Fe2+) 5e-06 to 0.0005 M, Km(Fe2+) 5e-06 ± 1e-06 M
  O2 + Fe2+ + H+ => H2O + Fe3+; cofactor Cu2+; rate law Michaelis-Menten; recombinant; pH 5, 40 °C; Km(Fe2+) 7e-06 ± 2e-06 M, kcat/Km(Fe2+) 9e+04 M^-1 s^-1, kcat 0.6333 ± 0.01 s^-1, concentration(Fe2+) 5e-06 to 0.0005 M, concentration(Cu2+) 0.0001 M
  O2 + H+ + Fe2+ => H2O + Fe3+
  Fe2+ + H+ + O2 => Fe3+ + H2O; cofactor Cu2+
Campylobacter jejuni: ferroxidase (EC 1.16.3.1), A0A0H3PBA4. Source: Crystal structure of the multicopper oxidase from the pathogenic bacterium Campylobacter jejuni CGUG11284: characterization of a metallo-oxidase (PMID 22127520).
  H+ + O2 + Fe2+ => Fe3+ + H2O; rate law Michaelis-Menten; recombinant; pH 5, 37 °C; kcat/Km(Fe2+) 1.833e+04 M^-1 s^-1, kcat 0.5667 ± 0.02167 s^-1, concentration(Fe2+) 1e-05 to 0.0003 M, Km(Fe2+) 3e-05 ± 4e-06 M
Desulfovibrio sp. A2: ferroxidase (EC 1.16.3.1). Source: Desulfovibrio DA2_CueO is a novel multicopper oxidase with cuprous, ferrous and phenol oxidase activity (PMID 28749328).
  Fe2+ + H+ + O2 => Fe3+ + H2O; cofactor Cu2+; rate law Michaelis-Menten; recombinant; pH 5.1, 30 °C; concentration(unknown compound) 0.02 mg/ml, concentration(Cu2+) 5e-05 M, kcat 3.033 ± 0.2167 s^-1, Km(Fe2+) 0.000112 ± 2.2e-05 M
Escherichia coli: ferroxidase (EC 1.16.3.1), cueO (P36649). Source: Oxidation of phenolate siderophores by the multicopper oxidase encoded by the Escherichia coli yacK gene (PMID 11466290).
  Fe2+ + O2 + H+ => Fe3+ + H2O; cofactor Cu2+; recombinant; pH 5, 40 °C; Km(Fe2+) 7e-05 M, concentration(Cu2+) 0.001 M, concentration(Fe2+) 1e-05 to 9e-05 M, Vmax 0.0006833 mol s^-1 g^-1
Homo sapiens: ferroxidase (EC 1.16.3.1), CP (P00450). Source: Cuprous oxidase activity of yeast Fet3p and human ceruloplasmin: implication for function (PMID 14623105).
  Fe2+ + H+ + O2 => H2O + Fe3+; inhibited by Cu+; rate law Competitive inhibition; pH 5; Ki(Cu+) 3.68e-05 ± 5.1e-06 M, concentration(Fe2+) 0 to 5e-05 M, Km(Fe2+) 8.3e-06 ± 1.5e-06 M, kcat 0.505 ± 0.02667 s^-1, concentration(Cu+) 0 to 0.0003 M
Homo sapiens: ferroxidase (EC 1.16.3.1), CP (P00450). Source: Kinetic studies of Ferrous Ion Oxidation with Crystalline Human Ferroxidase (Ceruloplasmin) (PMID 5925868).
  O2 + Fe2+ + H+ => Fe3+ + H2O; tissue plasma; pH 5.2, 30 °C; Km(O2) 2.76e-05 M, concentration(O2) 6e-05 M, concentration(unknown compound) 6.2e-07 M, Vmax 2.29 M s^-1 M^-1, concentration(Fe2+) 6e-05 M
  O2 + Fe2+ + H+ => H2O + Fe3+; tissue plasma; pH 6.3, 30 °C; concentration(O2) 6e-05 M, Km(O2) 5.54e-05 M, concentration(Fe2+) 6e-05 M, concentration(unknown compound) 6.2e-07 M, Vmax 3.71 M s^-1 M^-1
  Fe2+ + O2 + H+ => H2O + Fe3+; tissue plasma; pH 7, 30 °C; concentration(O2) 6e-05 M, Vmax 1.102 M s^-1 M^-1, concentration(unknown compound) 6.2e-07 M, concentration(Fe2+) 6e-05 M, Km(O2) 7.4e-06 M
  O2 + Fe2+ + H+ => H2O + Fe3+; tissue plasma; pH 5.4, 30 °C; concentration(O2) 6e-05 M, Km(O2) 2.86e-05 M, concentration(Fe2+) 6e-05 M, concentration(unknown compound) 6.2e-07 M, Vmax 0.8871 M s^-1 M^-1
  Fe2+ + H+ + O2 => H2O + Fe3+; tissue plasma; pH 6.5, 30 °C; concentration(Fe2+) 6e-05 M, Km(O2) 6.32e-05 M, concentration(O2) 6e-05 M, concentration(unknown compound) 6.2e-07 M, Vmax 2.812 M s^-1 M^-1
  H+ + Fe2+ + O2 => H2O + Fe3+; tissue plasma; pH 7, 30 °C; Vmax 1.048 M s^-1 M^-1, concentration(unknown compound) 6.2e-07 M, concentration(O2) 6e-05 M, concentration(Fe2+) 6e-05 M, Km(O2) 1.82e-05 M
Rana catesbeiana: ferroxidase (EC 1.16.3.1), P07229. Source: Ferritin reactions: direct identification of the site for the diferric peroxide reaction intermediate (PMID 15166287).
  Fe2+ + O2 + H+ => Fe3+ + H2O; rate law Hill Cooperativity; recombinant; pH 7; concentration(unknown compound) 4.16e-06 M, Hill constant(Fe2+) 0.0002 ± 3e-05 M, Hill coefficient(Fe2+) 1.68 ± 0.12, concentration(Fe2+) 5e-05 to 0.002 M, kcat 519 ± 149 s^-1
Rana catesbeiana: ferroxidase (EC 1.16.3.1), P07797. Source: Ferritin reactions: direct identification of the site for the diferric peroxide reaction intermediate (PMID 15166287).
  Fe2+ + H+ + O2 => H2O + Fe3+
  O2 + H+ + Fe2+ => H2O + Fe3+
Rana catesbeiana: ferroxidase (EC 1.16.3.1), P07798. Source: Ferritin reactions: direct identification of the site for the diferric peroxide reaction intermediate (PMID 15166287).
  Fe2+ + O2 + H+ => Fe3+ + H2O; rate law Hill Cooperativity; recombinant; pH 7; concentration(unknown compound) 4.16e-06 M, Hill constant(Fe2+) 0.00024 ± 4e-05 M, concentration(Fe2+) 5e-05 to 0.002 M, kcat 2548 ± 375 s^-1, Hill coefficient(Fe2+) 1.62 ± 0.13
Rhodobacter capsulatus: ferroxidase (EC 1.16.3.1), O68054. Source: The multicopper oxidase CutO confers copper tolerance to Rhodobacter capsulatus (PMID 16487321).
  H+ + Fe2+ + O2 => H2O + Fe3+; cofactor Cu2+; recombinant; pH 6.7, 25 °C; concentration(Cu2+) 0.001 M, concentration(Fe2+) 0.0001 to 0.002 M, kcat 0.2833 s^-1, concentration(unknown compound) 1e-06 M
Saccharomyces cerevisiae: ferroxidase (EC 1.16.3.1). Source: Cuprous oxidase activity of yeast Fet3p and human ceruloplasmin: implication for function (PMID 14623105).
  H+ + O2 + Fe2+ => H2O + Fe3+; inhibited by Cu+; rate law Competitive inhibition; pH 5; Ki(Cu+) 3.79e-05 ± 3.6e-06 M, kcat 1.065 ± 0.04167 s^-1, Km(Fe2+) 5.4e-06 ± 8e-07 M, concentration(Fe2+) 0 to 5e-05 M, concentration(Cu+) 0 to 0.0003 M
Saccharomyces cerevisiae: ferroxidase (EC 1.16.3.1), FET3 (P38993). Source: Purification and characterization of Fet3 protein, a yeast homologue of ceruloplasmin (PMID 9162052).
  O2 + Fe2+ + H+ => Fe3+ + H2O; rate law Michaelis-Menten; pH 5, 22 °C; concentration(Fe2+) 0 to 4e-05 M, Vmax 1.667e-08 M s^-1, concentration(unknown compound) 0.05 mg/ml, Km(Fe2+) 2e-06 M
  H+ + Fe2+ + O2 => H2O + Fe3+; rate law Michaelis-Menten; pH 5, 22 °C; concentration(unknown compound) 0.05 mg/ml, Km(Fe2+) 2e-06 M, concentration(Fe2+) 0 to 4e-05 M, Vmax 3e-08 M s^-1
Saccharomyces cerevisiae: ferroxidase (EC 1.16.3.1), FET3 (P38993). Source: Spectral and kinetic properties of the Fet3 protein from Saccharomyces cerevisiae, a multinuclear copper ferroxidase enzyme (PMID 9722559).
  Fe2+ + O2 + H+ => H2O + Fe3+; rate law Michaelis-Menten; recombinant; pH 6, 25 °C; concentration(unknown compound) 2e-07 M, Km(Fe2+) 4.8e-06 ± 3e-07 M, kcat 0.1583 s^-1
  H+ + Fe2+ + O2 => Fe3+ + H2O; rate law Michaelis-Menten; recombinant; pH 6, 25 °C; kcat 0.03833 s^-1, concentration(unknown compound) 2e-07 M, Km(O2) 1.3e-06 ± 2e-07 M
  H+ + Fe2+ + O2 => H2O + Fe3+; rate law Michaelis-Menten; recombinant; pH 6, 25 °C; concentration(unknown compound) 2e-07 M, kcat 0.1383 s^-1, Km(Fe2+) 4.1e-06 M
  H+ + Fe2+ + O2 => H2O + Fe3+; rate law Michaelis-Menten; recombinant; pH 6, 25 °C; Km(O2) 1.1e-06 M, concentration(unknown compound) 2e-07 M, kcat 0.035 s^-1
Salmonella typhimurium: ferroxidase (EC 1.16.3.1), cueO (Q8ZRS2). Source: The multi-copper-ion oxidase CueO of Salmonella enterica serovar Typhimurium is required for systemic virulence (PMID 20231415).
  Fe2+ + H+ + O2 => Fe3+ + H2O; cofactor Cu2+; recombinant; pH 5; kcat/Km(Fe2+) 3.067e+05 M^-1 s^-1, kcat 16.12 ± 1.867 s^-1, Km(Fe2+) 5.26e-05 ± 1.81e-05 M, concentration(Cu2+) 0.001 M